Derl1 (MGI:MGI:1915069)
Organism: Mus musculus
Type: Gene Ontology causal activity model

Annotated activities:
- Derl1 acts causally upstream of or within retrograde protein transport, ER to cytosol [sequence orthology: GO_REF:0000008]
- Derl1 acts causally upstream of or within response to unfolded protein [sequence orthology: GO_REF:0000008]
- Derl1 acts causally upstream of or within cellular response to unfolded protein [mutant phenotype: PMID 19509052]
Other statements:
- Derl1 (located in early endosome) [direct assay: PMID 19509052]
- Derl1 (located in endoplasmic reticulum) [sequence orthology: GO_REF:0000008]
- Derl1 (located in late endosome) [direct assay: PMID 19509052]
- Derl1 (located in membrane) [sequence orthology: GO_REF:0000008]